Type: complex
Organism: Homo sapiens

Curated causal relations that act on it:
- SUB1 (Activated RNA polymerase II transcriptional coactivator p15) up-regulates the activity of [this complex] by binding.
  Evidence (PMID 20080105; Homo sapiens; 1): We have found that PC4 directly interacts with the REST–CoREST complex. we found that there was a substantial reduction of REST–CoREST complex on the SCN2 promoter upon PC4 silencing in 293T cells.
- RCOR1 (REST corepressor 1) is a component of [this complex].
  Evidence (PMID 20080105; Homo sapiens; 1): Transcriptional repression of neural-specific genes in nonneuronal cells is dependent on the REST (RE1-silencing transcription factor)–CoREST complex.
- REST (RE1-silencing transcription factor) is a component of [this complex].
  Evidence (PMID 20080105; Homo sapiens; 1): Transcriptional repression of neural-specific genes in nonneuronal cells is dependent on the REST (RE1-silencing transcription factor)–CoREST complex.

Regulated entity: REST-CoREST
Identifier: SIGNOR-C111
Members: REST, RCOR1